Organism: Rattus norvegicus
Source: miRTarBase
Content: experimentally tested microRNA to target interactions; genes are those of the organism named

Repressed targets with strong evidence (2):
- Becn1 (beclin 1): Luciferase reporter assay, Western blotting, Immunohistochemistry (IHC); PMID 31566731
- Fas (Fas cell surface death receptor): Luciferase reporter assay, Western blotting, Immunohistochemistry (IHC), qRT-PCR; PMID 31566731

microRNA: rno-miR-20a-3p
